Prenalterol
Mus musculus, Comparative Toxicogenomics Database, MeSH D011294

Prenalterol results in increased expression of protein:
- Ucp1 (PMID 10465291)
